A KEGG ortholog group

Reactions catalysed
* N-Demethyl-desepoxyansamitocin P-3 <=> N-Demethylansamitocin P-3 (R09855)

Pathways
* Biosynthesis of ansamycins (map01051)
* Type I polyketide structures (map01052)
* Biosynthesis of secondary metabolites (map01110)

Functional classification
* KEGG Orthology (KO) > Brite Hierarchies > Protein families: metabolism > Polyketide biosynthesis proteins
* Polyketide biosynthesis proteins > Polyketide tailoring proteins > Others

The ortholog described above: 4,5-epoxidase
KEGG ortholog K16037
Symbol: asm11

References
* Spiteller P et al. The post-polyketide synthase modification steps in the biosynthesis of the antitumor agent ansamitocin by Actinosynnema pretiosum. J Am Chem Soc 125:14236-7 (2003) doi:10.1021/ja038166y
* Yu TW et al. The biosynthetic gene cluster of the maytansinoid antitumor agent ansamitocin from Actinosynnema pretiosum. Proc Natl Acad Sci U S A 99:7968-73 (2002) doi:10.1073/pnas.092697199
